STAC3 mutation
KEGG variant 246329v1, Homo sapiens
Type: Loss of function
Gene: STAC3  SH3 and cysteine-rich domain-containing protein 3 isoform a

Variations:
mutations; OmimVar: 615521

Networks:
Calcium signaling (nt06528)

Diseases:
Congenital myopathy (H01810)

References:
Zaharieva IT et al. STAC3 variants cause a congenital myopathy with distinctive dysmorphic features and malignant hyperthermia susceptibility. Hum Mutat 39:1980-1994 (2018) doi:10.1002/humu.23635
